Curated chemical-gene interactions, Comparative Toxicogenomics Database
Organism: Rattus norvegicus

The compound results in increased activity of protein:
- Glud1, Sord (PMID 3012827)
- Gpt (PMID 8440869)
- Jun (PMID 12915711)

The compound results in increased expression of protein:
- Cxcl1 (PMID 12915711)
- Pcna (PMID 9184194)

The compound results in increased expression of mRNA:
- Hras, Myc (PMID 10614693)

The compound results in increased phosphorylation of protein:
- Jun (PMID 12915711)

The compound affects the expression of mRNA:
- Nefh (PMID 22954530)

Interactions in context:
- CAT protein inhibits the reaction [[the compound analog co-treated with NADP] results in decreased activity of CYP2D2 protein] (PMID 24713513)
- [the compound analog co-treated with NADP] results in decreased activity of CYP1A1 protein (PMID 24713513)
- [the compound analog co-treated with NADP] results in decreased activity of CYP2D2 protein (PMID 24713513)
- [the compound analog co-treated with NADP] results in decreased activity of CYP2E1 protein (PMID 24713513)
- [Benzene results in increased activity of CYP2E1 protein] which results in increased metabolism of the compound (PMID 9817075)
- CYP2E1 protein results in increased oxidation of the compound (PMID 9817075)
- dihydroxyethyldithiocarbamate inhibits the reaction [[Benzene results in increased activity of CYP2E1 protein] which results in increased metabolism of the compound] (PMID 9817075)
- [the compound analog co-treated with NADP] results in decreased activity of CYP3A62 protein (PMID 24713513)
- cyclohexanone promotes the reaction [the compound results in increased activity of GLUD1 protein] (PMID 2554539)
- methylethyl ketone promotes the reaction [the compound results in increased activity of GLUD1 protein] (PMID 2554539)
- methyl isobutyl ketone promotes the reaction [the compound results in increased activity of GLUD1 protein] (PMID 2554539)

Compound: 2-dichlorobenzene (MeSH C004726)
